calidodehydroaustin biosynthetic gene cluster (FunBGCs FBGC00198)

Organism: Aspergillus calidoustus
Core enzymes: NR-PKS, HR-PKS, TC (Pyr4), PT (UbiA)

Genes, in cluster order
- ausO (ASPCAL14353; CEL11250.1): 2OG-Fe(II)-dependent dioxygenase AusO
- ausE (ASPCAL14354; CEL11251.1): 2OG-Fe(II)-dependent dioxygenase AusE
- ausF (ASPCAL14355; CEL11252.1): isomerase AusF
- ausG (ASPCAL14356; CEL11253.1): cytochrome P450 monooxygenase AusG
- ausH (ASPCAL14357; CEL11254.1): isomerase AusH
- ausP (ASPCAL14358; CEL11255.1): acetyltransferase AusP
- ausQ (ASPCAL14359; CEL11256.1): acetyltransferase AusQ
- ausR (ASPCAL14360; CEL11257.1): cytochrome P450 monooxygenase AusR
- ausS (ASPCAL14361; CEL11258.1): isomerase AusS
- ausT (ASPCAL14362; CEL11259.1): short-chain dehydrogenase/reductase AusT
- ausI (ASPCAL14363; CEL11260.1): cytochrome P450 monooxygenase AusI
- ausU (ASPCAL14364; CEL11261.1): 2OG-Fe(II)-dependent dioxygenase AusU
- ausV (ASPCAL14365; CEL11262.1): polyketide synthase AusV
- ausJ (ASPCAL14366; CEL11263.1): isomerase AusJ
- ausK (ASPCAL14367; CEL11264.1): aldo-keto reductase AusK
- ausD (ASPCAL14368; CEL11265.1): methyltransferase AusD
- ausA (ASPCAL14369; CEL11266.1): polyketide synthase AusA
- ausW (ASPCAL14370; CEL11267.1): hypothetical protein AusW
- ausC (ASPCAL14371; CEL11268.1): FAD-dependent monooxygenase AusC
- ausB (ASPCAL14372; CEL11269.1): FAD-dependent monooxygenase AusB
- ausX (ASPCAL14373; CEL11270.1): short-chain dehydrogenase/reductase AusX
- ausL (ASPCAL14374; CEL11271.1): terpene cyclase AusL
- ausY (ASPCAL14375; CEL11272.1): major facilitator superfamily transporter AusY
- ausM (ASPCAL14376; CEL11273.1): FAD-dependent monooxygenase AusM
- ausN (ASPCAL14377; CEL11274.1): UbiA-like prenyltransferase AusN

References: PMID 29076725, doi:10.1021/acschembio.7b00814